Pathway: UMP biosynthesis via de novo pathway
Organism: Afipia carboxidovorans (strain ATCC 49405 / DSM 1227 / KCTC 32145 / OM5) (Oligotropha carboxidovorans)

Class: Pyrimidine metabolism

Sub-pathway: (S)-dihydroorotate from bicarbonate
Step 2 of 3: Aspartate carbamoyltransferase catalytic subunit, gene pyrB (OCAR_5788), UniProt B6JFV4, EC 2.1.3.2
  carbamoyl phosphate + L-aspartate = N-carbamoyl-L-aspartate + phosphate + H(+) [RHEA:20013]
  Evidence for the pathway: by sequence model

Sub-pathway: UMP from orotate
Step 2 of 2: Orotidine 5'-phosphate decarboxylase, gene pyrF (OCAR_4421), UniProt B6JCI7, EC 4.1.1.23
  orotidine 5'-phosphate + H(+) = UMP + CO2 [RHEA:11596]
  Evidence for the pathway: by sequence model
